Complex: NUFIP1-PDE2A complex
Species: Homo sapiens
Database: CORUM
Description: Nuclear FMR1 interacting protein 1 (NUFIP1), a specific ribophagy receptor, can alleviate T cell apoptosis in sepsis (PMID: 38599287). It was found to interact with PDE2A, a nucleotide phosphodiesterase (PMID: 33961781).
Functions: 3',5'-cyclic-nucleotide phosphodiesterase activity
Drugs: Dipyridamole, an antiplatelet drug, has been shown to synergize with statins to induce cancer cell-specific apoptosis (PMID: 32749766). It inhibited human PDE2A experimentally in a nonselective way with lower potency, but PDP was found to be the most potent PDE2A inhibitor (PMID: 19049345).
Cell line: HEK293 cells
Purification: far western blotting; mass spectrometry studies of complexes; flag tag
Reference: PMID 33961781

Subunits (2):
- NUFIP1 (nuclear FMR1 interacting protein 1): FMR1-interacting protein NUFIP1
- PDE2A (phosphodiesterase 2A): cGMP-dependent 3',5'-cyclic phosphodiesterase
